Pathway figure: Dietary Phytochemicals Targeting Nrf2 to Enhance the Radiosensitivity of Cancer
Paper: Dietary Phytochemicals Targeting Nrf2 to Enhance the Radiosensitivity of Cancer. Pinghan Wang, et al. Oxid Med Cell Longev. 2022;2022:7848811. PMC8967572, F4
Text mining of the figure suggests these Homo sapiens genes: CGN, KEAP1, ATR, ATM
Text mining of the figure suggests these Mus musculus genes: Cgn, Keap1, Hif1a, fa, Atr, Atm

Caption: The signaling pathways involved in Nrf2-mediated radioresistance and the potential targets of dietary phytochemicals. Radiation produces abundant ROS, leading to the activation of signaling pathways including Nrf2, p38 MAPK, and Akt/PI3K. Upregulation of Nrf2 would further elevate the levels of antioxidants, such as HO-1, NQO1, Trx1, GPx, and GSH in cancer cells, ultimately leading to tumor radioresistance. Nrf2 has also been implicated in the roles of other genes in cancer radioresistance via interactions with NF-κB, HIF-1α, ATM, ATR, and p21Cip1/WAF1. Among these dietary phytochemicals, EGCG is capable to enhance the killing effects of RT by promoting Nrf2 expression; however, other phytochemicals, such as BBR, BRU, CGN, AIF, ISL, DADS, FA, genistein, and cordycepin, have been shown to enhance radiosensitivity through inhibiting Nrf2 expression, or suppressing Nrf2 nuclear translocation, Akt/PI3K/NF-κB pathway, and p38 MAPK/NF-κB pathway, or promoting Keap1 expression.
